Organism: Lacticaseibacillus paracasei (strain ATCC 334 / BCRC 17002 / CCUG 31169 / CIP 107868 / KCTC 3260 / NRRL B-441) (Lactobacillus paracasei)

Sub-pathway: malonyl-CoA from acetyl-CoA
Step 1 of 1: Acetyl-coenzyme A carboxylase carboxyl transferase subunit beta, gene accD (LSEI_2110), UniProt Q036L2, EC 2.1.3.15
  N(6)-carboxybiotinyl-L-lysyl-[protein] + acetyl-CoA = N(6)-biotinyl-L-lysyl-[protein] + malonyl-CoA [RHEA:54728]
  Cofactors: Zn(2+)
  Location: Cytoplasm
  Function: Component of the acetyl coenzyme A carboxylase (ACC) complex. Biotin carboxylase (BC) catalyzes the carboxylation of biotin on its carrier protein (BCCP) and then the CO(2) group is transferred by the transcarboxylase to acetyl-CoA to form malonyl-CoA.
  Evidence for the pathway: by sequence model

Pathway: malonyl-CoA biosynthesis (lipid metabolism) in Lacticaseibacillus paracasei (strain ATCC 334 / BCRC 17002 / CCUG 31169 / CIP 107868 / KCTC 3260 / NRRL B-441) (Lactobacillus paracasei).
